Ndc80 complex
Type: complex
Organism: Homo sapiens
Identifier: SIGNOR-C361
Members: NDC80, SPC24, NUF2, SPC25

Targets:
Ndc80 complex (complex) is a component of KMN network (complex). PMID 18007590